One subsystem of iRhto1108C (BioModels MODEL2408140001), a genome-scale metabolic model of an unnamed organism: 8 reactions and 13 genes.
The model assigns no subsystems; reactions are grouped by the KEGG pathway of their KEGG reaction, so a group may be only a fragment of its pathway.

reaction | equation | compartment | EC | gene rule | PMID
2-methylcitrate synthase | H2O + oxaloacetate + propionyl-CoA -> 2-methylcitrate + CoA + H+ | mitochondrion | 2.3.3.1 | CIT3 or CIT1 | -
acetyl-CoA C-acetyltransferase | 2 acetyl-CoA -> acetoacetyl-CoA + CoA | cytoplasm | 2.3.1.9 | ERG10 | -
methylisocitrate lyase | (2S,3R)-3-hydroxybutane-1,2,3-tricarboxylic acid -> pyruvate + succinate | mitochondrion | 4.1.3.30 | ICL2 or ICL1 | -
succinate-CoA ligase (ADP-forming) | ADP + phosphate + succinyl-CoA -> ATP + CoA + succinate | mitochondrion | 6.2.1.5 | LSC2 and LSC1 | -
methylglyoxal synthase | dihydroxyacetone phosphate -> methylglyoxal + phosphate | cytoplasm | 4.2.3.3 | - | -
L-lactaldehyde:NADP+ 1-oxidoreductase | H+ + methylglyoxal + NADPH -> (S)-lactaldehyde + NADP(+) | cytoplasm | 1.1.1.283 | GRE2 | -
acetyl-CoA C-acyltransferase (acetyl-CoA) | acetoacetyl-CoA + CoA -> 2 acetyl-CoA | peroxisome | 2.3.1.9 | POT1 or POTx2_rt or POTx3_rt | -
acetyl-CoA carboxylase, reaction | acetyl-CoA + ATP + bicarbonate -> ADP + H+ + malonyl-CoA + phosphate | cytoplasm | 6.4.1.2 | BPL1 and ACC1,HFA1 | -

Genes: CIT3, CIT1, ERG10, GRE2, ICL2, ICL1, LSC2, LSC1, POT1, POTx2_rt, POTx3_rt, BPL1, ACC1,HFA1

Subsystem: Propanoate metabolism